MetaCyc pathway: juglone degradation

4 reactions in ModelSEED biochemistry, ordered through shared intermediates.

1. rxn19958 | naphthoquinone hydroxylase | O2 + Juglone + Donor-H2 <=> H2O + H+ + 3,5-Dihydroxy-1,4-naphthoquinone + Acceptor | EC 1.14.99.27
2. rxn44251 | unnamed reaction | O2 + 2 Juglone <=> 2 H+ + 2 3,5-Dihydroxy-1,4-naphthoquinone | EC 1.17.3.4
3. rxn45965 | 3-hydroxyjuglone reductase | NAD + 3,5-dihydroxy-1,4-naphthoquinol <=> NADH + 2 H+ + 3,5-Dihydroxy-1,4-naphthoquinone | EC 1.1.1.M32
4. rxn48538 | unnamed reaction | H2O + O2 + 3,5-dihydroxy-1,4-naphthoquinol => Pyruvate + 2 H+ + 2,3-Dihydroxybenzoate

Classes: Aromatic Compound Degradation; Degradation/Utilization/Assimilation